protein N-terminal asparagine amidohydrolase
KEGG ortholog K14662
Symbol: NTAN1
EC: 3.5.1.121

Reactions catalysed:
L-Asparaginyl-protein + H2O <=> L-Aspartyl-protein + Ammonia (R11559)

Functional classification:
KEGG Orthology (KO) > Not Included in Pathway or Brite > Unclassified: metabolism > Enzymes with EC numbers
Enzymes > 3. Hydrolases > 3.5  Acting on carbon-nitrogen bonds, other than peptide bonds > 3.5.1  In linear amides > 3.5.1.121  protein N-terminal asparagine amidohydrolase

Genes in model organisms:
Homo sapiens (human): NTAN1
Mus musculus (house mouse): Ntan1
Drosophila melanogaster (fruit fly): Ntan1
Arabidopsis thaliana (thale cress): AT2G44420
Rattus norvegicus (rat): Ntan1
Danio rerio (zebrafish): ntan1
Oryza sativa japonica (Japanese rice): 9266522

Cross-references:
GO: 0008418

References:
Grigoryev S et al. A mouse amidase specific for N-terminal asparagine. The gene, the enzyme, and their function in the N-end rule pathway. J Biol Chem 271:28521-32 (1996) PMID:8910481
Cantor JR et al. Expression and biochemical characterization of the human enzyme N-terminal asparagine amidohydrolase. Biochemistry 50:3025-33 (2011) doi:10.1021/bi101832w
